5-amino-6-(5-phosphoribosylamino)uracil reductase (EC 1.1.1.193)
2,5-diamino-6-ribosylamino-4(3H)-pyrimidinone 5'-phosphate reductase (NAD(P)H) is part eukaryotic version of riboflavin biosynthesis


Glyceraldehyde-3-P
|
| (unidentified) (PMID 17014089)
|\
| PO4
|
Methylglyoxal
|
| F420-H2
|/
| Methylglyoxal reductase (unidentified) (PMID 18363381)
|\
| F420
|
L-lactaldehyde
|
| NAD
|/
| L-lactaldehyde dehydrogenase (NAD) (MJ1411) (PMID 16585745)
|\
| NADH
|
L-lactate
|
| GTP
|/
| CofB
|\
| GDP
|
2-phospho-L-lactate
|
| GTP
|/
| CofC
|\
| PPi
|
Lactyl (2) diphospho-(5')guanosine = LPPG
|
| 7,8-didemethyl-8-hydroxy-5-deazariboflavin (= FO) (see below)
|/
| Lactyl (2) diphospho-(5')guanosine:7,8-didemethyl-8-hydroxy-5-deazariboflavin 2-phospho-L-lactate transferase (CofD)
|\
| GMP
|
Coenzyme F420 = Coenzyme F420-0
|
| glutamate + GTP
|/
| Coenzyme F420-0:L-glutamate ligase (CofE)
|\
| GDP + Pi
|
Coenzyme F420-1
|
| glutamate + GTP
|/
| Coenzyme F420-1:L-glutamate ligase (CofE)
|\
| GDP + Pi
|
Coenzyme F420-2
|
| glutamate + ATP (or GTP)
|/
| Coenzyme gamma-F420-2:L-glutamate ligase (CofF)
|\
| ADP (or GDP) + Pi
|
Coenzyme F420-3


Graham, D. E., Xu, H., and White, R. H. 2003.
Identification of the 7,8-didemethyl-8-hydroxy-5-deazariboflavin synthase required for coenzyme F(420) biosynthesis.
Arch. Microbiol. 180:455-64.
PMID: 14593448

5-amino-6-ribitylamino-2,4(1H,3H)-pyrimidinedione (from riboflavin biosynthesis)
|
| 4-hydroxyphenylpyruvate (HPP) (from tyrosine biosynthesis)
|/
| FO synthase (CofG + CofH)
|\
| oxalate + NH3
|
7,8-didemethyl-8-hydroxy-5-deazariboflavin (FO)



Paralogs included to help with resolution:

7,8-didemethyl-8-hydroxy-5-deazariboflavin synthase-related protein (cluster A)
7,8-didemethyl-8-hydroxy-5-deazariboflavin synthase-related protein (cluster B)

These are the curators' notes on the SEED subsystem Coenzyme F420 synthesis.